# BACH1 (BTB domain and CNC homolog 1)

Organism: Homo sapiens
Source: CollecTRI2
Regulator class: DNA-binding transcription factor
Content: signed links from curated resources and from text mining of abstracts (ExTRI2); counts in brackets are statements of an increase or a decrease

Activated targets (52):
- ACTA2 (actin alpha 2, smooth muscle): ExTRI2; PMID 33238752
- AGTRAP (angiotensin II receptor associated protein): ExTRI2 (4 up, 0 down); PMID 37279500
- AKT1 (AKT serine/threonine kinase 1): ExTRI2; PMID 34949193
- AKT3 (AKT serine/threonine kinase 3): ExTRI2 (2 up, 0 down); PMID 36752556
- ALPP (alkaline phosphatase, placental): ExTRI2 (2 up, 0 down); PMID 36424585
- AZIN2 (antizyme inhibitor 2): ExTRI2; PMID 30545799
- CAMK2B (calcium/calmodulin dependent protein kinase II beta): ExTRI2 (2 up, 0 down); PMID 37279500
- CASP3 (caspase 3): ExTRI2 (2 up, 1 down); PMID 32311410, 30825204, 30145824
- CCL3 (C-C motif chemokine ligand 3): ExTRI2; PMID 20388958
- CCNE2 (cyclin E2): ExTRI2, GOA; PMID 21555518, 27057283
- CD44 (CD44 molecule (IN blood group)): ExTRI2; PMID 34949193
- CDH2 (cadherin 2): ExTRI2 (2 up, 0 down); PMID 33932125
- CFTR (CF transmembrane conductance regulator): ExTRI2; PMID 34605540
- COL1A1 (collagen type I alpha 1 chain): ExTRI2 (2 up, 0 down); PMID 33238752
- CXCR4 (C-X-C motif chemokine receptor 4): ExTRI2 (3 up, 1 down); PMID 22875853, 27657827, 27108804, 32665904, 21873975
- FN1 (fibronectin 1): ExTRI2; PMID 33238752
- FOS (Fos proto-oncogene, AP-1 transcription factor subunit): ExTRI2; PMID 34949193
- GAPDH (glyceraldehyde-3-phosphate dehydrogenase): ExTRI2, SIGNOR (5 up, 1 down); PMID 31257027, 35141006, 33809182, 38101413
- GCLM (glutamate-cysteine ligase modifier subunit): ExTRI2 (2 up, 2 down); PMID 31422075, 26698668, 35651942, 21555518
- GPT (glutamic--pyruvic transaminase): ExTRI2; PMID 19282658
- HK2 (hexokinase 2): ExTRI2, SIGNOR (7 up, 0 down); PMID 31257027, 36116740, 35141006, 33809182, 36419136, 38101413
- ICAM1 (intercellular adhesion molecule 1): ExTRI2; PMID 35196865
- IGF1R (insulin like growth factor 1 receptor): ExTRI2; PMID 35154476
- IL1B (interleukin 1 beta): ExTRI2; PMID 36621150
- ITGA2 (integrin subunit alpha 2): ExTRI2 (3 up, 0 down); PMID 37311571
- JUN (Jun proto-oncogene, AP-1 transcription factor subunit): ExTRI2; PMID 34949193
- KDM4C (lysine demethylase 4C): ExTRI2; PMID 37161649
- KDR (kinase insert domain receptor): ExTRI2; PMID 32665904
- MAPK14 (mitogen-activated protein kinase 14): ExTRI2; PMID 34949193
- MIR375 (microRNA 375): ExTRI2; PMID 35532539
- MMP1 (matrix metallopeptidase 1): ExTRI2, TRRUST (4 up, 1 down); PMID 21873975, 22875853, 27657827, 27108804, 25546138
- MMP9 (matrix metallopeptidase 9): ExTRI2 (3 up, 0 down); PMID 28349828, 32665904, 30480817
- MPO (myeloperoxidase): ExTRI2; PMID 20388958
- MYH7 (myosin heavy chain 7): ExTRI2; PMID 18426999
- MYOG (myogenin): ExTRI2; PMID 32776961
- NPPA (natriuretic peptide A): ExTRI2; PMID 18426999
- NPPB (natriuretic peptide B): ExTRI2; PMID 18426999
- PARP1 (poly(ADP-ribose) polymerase 1): ExTRI2; PMID 32311410
- PTGS2 (prostaglandin-endoperoxide synthase 2): ExTRI2; PMID 36621150, 37161649
- PTK2 (protein tyrosine kinase 2): ExTRI2; PMID 35154476
- RPS6KB1 (ribosomal protein S6 kinase B1): ExTRI2; PMID 30654010
- SLC17A5 (solute carrier family 17 member 5): ExTRI2; PMID 19282658
- SNAI1 (snail family transcriptional repressor 1): ExTRI2 (2 up, 0 down); PMID 30654010, 35351142
- SNAI2 (snail family transcriptional repressor 2): ExTRI2 (4 up, 0 down); PMID 33932125, 30654010, 34339740
- SRPK2 (SRSF protein kinase 2): ExTRI2; PMID 35651942
- TNF (tumor necrosis factor): ExTRI2; PMID 36621150
- TRAF3 (TNF receptor associated factor 3): ExTRI2 (2 up, 0 down); PMID 35853564
- VCAM1 (vascular cell adhesion molecule 1): ExTRI2; PMID 35196865
- VEGFC (vascular endothelial growth factor C): ExTRI2; PMID 33932125, 32132179
- VIM (vimentin): ExTRI2; PMID 33932125
- WNT1 (Wnt family member 1): ExTRI2 (2 up, 0 down); PMID 35395473
- YAP1 (Yes1 associated transcriptional regulator): ExTRI2; PMID 35196865

Repressed targets (65):
- CLDN3 (claudin 3): ExTRI2; PMID 31919242
- CYP2A13 (cytochrome P450 family 2 subfamily A member 13): ExTRI2; PMID 20402460
- MAP1LC3A (microtubule associated protein 1 light chain 3 alpha): ExTRI2; PMID 26458773
- PPARG (peroxisome proliferator activated receptor gamma): ExTRI2; PMID 27030212
- PTEN (phosphatase and tensin homolog): ExTRI2; PMID 35532539
- TBXAS1 (thromboxane A synthase 1): ExTRI2, NTNU Curated (1 up, 1 down); PMID 14565864, 15613547
- GPX1 (glutathione peroxidase 1): ExTRI2; PMID 27959382, 28420366
- GCLC (glutamate-cysteine ligase catalytic subunit): ExTRI2 (0 up, 2 down); PMID 31422075
- NQO1 (NAD(P)H quinone dehydrogenase 1): ExTRI2, GEREDB, NTNU Curated (0 up, 11 down); PMID 15734732, 19897490, 31422075, 31194955, 18559366
- MLH1 (mutL homolog 1): ExTRI2; PMID 25219500
- PMAIP1 (phorbol-12-myristate-13-acetate-induced protein 1): ExTRI2; PMID 21110788
- CHIA (chitinase acidic): ExTRI2; PMID 23446334
- HBP1 (HMG-box transcription factor 1): ExTRI2; PMID 37713314
- TXNRD1 (thioredoxin reductase 1): ExTRI2, NTNU Curated; PMID 17942419, 17901053
- CCL2 (C-C motif chemokine ligand 2): ExTRI2 (1 up, 1 down); PMID 20388958, 28099425
- SLC7A11 (solute carrier family 7 member 11): ExTRI2 (1 up, 4 down); PMID 36621150, 36973430, 20126446, 26698668, 37161649
- PPARGC1A (PPARG coactivator 1 alpha): ExTRI2; PMID 33373621
- ZBTB20 (zinc finger and BTB domain containing 20): ExTRI2; PMID 37713314
- CCND1 (cyclin D1): ExTRI2 (1 up, 1 down); PMID 27057283, 30654010
- CDKN1A (cyclin dependent kinase inhibitor 1A): ExTRI2 (1 up, 2 down); PMID 21110788, 22348305, 35004685
- CDH1 (cadherin 1): ExTRI2 (0 up, 3 down); PMID 31919242, 36009179
- SLC16A1 (solute carrier family 16 member 1): ExTRI2; PMID 35406740, 37461502
- TLR4 (toll like receptor 4): ExTRI2; PMID 32033079
- IL6 (interleukin 6): ExTRI2, CytReg, NTNU Curated (3 up, 3 down); PMID 19439223, 33238752, 31578032, 36621150, 28099425
- FGF2 (fibroblast growth factor 2): ExTRI2; PMID 33373621
- FOXO1 (forkhead box O1): ExTRI2; PMID 32776961
- TP53 (tumor protein p53): ExTRI2 (0 up, 4 down); PMID 21110788, 22348305, 19011633, 25050144
- HBB (hemoglobin subunit beta): ExTRI2, GOA, GEREDB, NTNU Curated (2 up, 3 down); PMID 8887638, 15809329, 16824198, 15175654, 14660636, 10620011, 11108028, 9565602 and 1 more
- HBG1 (hemoglobin subunit gamma 1): ExTRI2 (0 up, 2 down); PMID 37633023
- RETNLB (resistin like beta): ExTRI2; PMID 23446334
- AIFM2 (AIF family member 2, ferroptosis suppressor): ExTRI2; PMID 37094356
- SPP1 (secreted phosphoprotein 1): ExTRI2; PMID 21873975
- IFNA1 (interferon alpha 1): ExTRI2; PMID 37713314
- SMAD3 (SMAD family member 3): ExTRI2; PMID 32776961
- MIR203A (microRNA 203a): ExTRI2; PMID 28349828
- HBA2 (hemoglobin subunit alpha 2): ExTRI2 (1 up, 1 down); PMID 15464985
- SLC40A1 (solute carrier family 40 member 1): ExTRI2, NTNU Curated (1 up, 2 down); PMID 20179090, 36565308, 35651942
- FOXA1 (forkhead box A1): ExTRI2 (0 up, 2 down); PMID 34339740, 31919242
- ANGPT1 (angiopoietin 1): ExTRI2; PMID 30274787, 33373621
- SOD2 (superoxide dismutase 2): ExTRI2 (0 up, 2 down); PMID 26458773
- GPX4 (glutathione peroxidase 4): ExTRI2 (0 up, 2 down); PMID 37094356, 36621150, 36813742, 37161649
- CD163 (CD163 molecule): ExTRI2 (0 up, 2 down); PMID 29636091, 36565308
- SPIC (Spi-C transcription factor): ExTRI2 (2 up, 3 down); PMID 36565308, 24630724
- LDLR (low density lipoprotein receptor): ExTRI2; PMID 33626882
- BCL2 (BCL2 apoptosis regulator): ExTRI2; PMID 30145824
- HMOX1 (heme oxygenase 1): ExTRI2, TRRUST, GOA, SIGNOR, GEREDB, NTNU Curated, DoRothEA_A (33 up, 250 down); PMID 17942419, 17409198, 18550526, 21982894, 14747657, 20501657, 12356737, 12511571 and 145 more
- NFE2L2 (NFE2 like bZIP transcription factor 2): ExTRI2 (2 up, 15 down); PMID 36565308, 37327001, 10390054, 32839417, 19897490, 19254160, 24035498, 33434570 and 9 more
- LDHB (lactate dehydrogenase B): ExTRI2; PMID 35406740
- HMGB1 (high mobility group box 1): ExTRI2; PMID 36052438
- PRDM1 (PR/SET domain 1): ExTRI2 (1 up, 1 down); PMID 22127667
- PERP (p53 apoptosis effector related to PMP22): ExTRI2; PMID 21110788
- SMAD2 (SMAD family member 2): ExTRI2; PMID 32776961
- MRC1 (mannose receptor C-type 1): ExTRI2; PMID 23446334
- SERPINE1 (serpin family E member 1): ExTRI2; PMID 21110788
- MGMT (O-6-methylguanine-DNA methyltransferase): ExTRI2 (1 up, 1 down); PMID 28000777
- PEBP1 (phosphatidylethanolamine binding protein 1): ExTRI2, NTNU Curated (0 up, 2 down); PMID 24395801, 25597352
- PDLIM2 (PDZ and LIM domain 2): ExTRI2; PMID 33539325
- IGF1 (insulin like growth factor 1): ExTRI2; PMID 36052438
- MIR145 (microRNA 145): ExTRI2; PMID 28349828
- PDP1 (pyruvate dehydrogenase phosphatase catalytic subunit 1): ExTRI2; PMID 33809182
- VEGFA (vascular endothelial growth factor A): ExTRI2 (2 up, 2 down); PMID 26123998, 36052438, 33632168
- CXCL8 (C-X-C motif chemokine ligand 8): ExTRI2, CytReg (2 up, 1 down); PMID 26123998
- CASP9 (caspase 9): ExTRI2; PMID 30825204
- CLDN4 (claudin 4): ExTRI2; PMID 31919242
- ARG1 (arginase 1): ExTRI2; PMID 23446334

Targets with no sign in the literature, given a positive sign by the database's default rules (28):
- ACP3 (acid phosphatase 3): ExTRI2; PMID 21682879
- BRCA1 (BRCA1 DNA repair associated): ExTRI2; PMID 11301010, 11877378
- CCND2 (cyclin D2): GOA; PMID 21555518
- CCNG2 (cyclin G2): GOA; PMID 21555518
- CREB5 (cAMP responsive element binding protein 5): ExTRI2; PMID 33456992
- FTH1 (ferritin heavy chain 1): ExTRI2; PMID 21555518
- GDF15 (growth differentiation factor 15): ExTRI2; PMID 21682879
- GPX2 (glutathione peroxidase 2): ExTRI2; PMID 18559366
- GSTK1 (glutathione S-transferase kappa 1): ExTRI2; PMID 30316884
- GSTM1 (glutathione S-transferase mu 1): ExTRI2; PMID 30316884
- GSTT1 (glutathione S-transferase theta 1): ExTRI2; PMID 30316884
- HBA1 (hemoglobin subunit alpha 1): NTNU Curated; PMID 15464985
- HIF1A (hypoxia inducible factor 1 subunit alpha): ExTRI2; PMID 37946265
- HMGA2 (high mobility group AT-hook 2): ExTRI2; PMID 25546138
- IL11 (interleukin 11): ExTRI2; PMID 34262028
- MAF (MAF bZIP transcription factor): ExTRI2; PMID 14747657
- MAPT (microtubule associated protein tau): ExTRI2; PMID 27878758
- ME1 (malic enzyme 1): ExTRI2; PMID 21555518
- MLLT11 (MLLT11 transcription factor 7 cofactor): ExTRI2; PMID 37969188
- PGC (progastricsin): ExTRI2; PMID 21682879
- PRDX5 (peroxiredoxin 5): ExTRI2; PMID 21346101
- RLN1 (relaxin 1): ExTRI2; PMID 21682879
- RLN2 (relaxin 2): ExTRI2; PMID 21682879
- SLC23A1 (solute carrier family 23 member 1): ExTRI2; PMID 25933589
- SLC48A1 (solute carrier family 48 member 1): ExTRI2; PMID 21555518
- SNHG8 (small nucleolar RNA host gene 8): ExTRI2; PMID 35067159
- TKT (transketolase): ExTRI2; PMID 26811478
- USP7 (ubiquitin specific peptidase 7): ExTRI2; PMID 30891497
